WASHC4 (Homo sapiens): relations recorded in Comparative Toxicogenomics Database
This database curates links between chemicals and genes. Its gene-to-gene pairs are inferred by rule, often only because both genes are linked to the same chemical, so the cited papers may not show a direct effect.

WASHC4 has its state changed by AQP7 [PMID 11972053, 32406909]; AQP9 [PMID 11972053, 19341753, 32406909]; AS3MT [PMID 28537708, 32406909]; CTSL [PMID 23968587, 32406909]; GSTO1 [PMID 16930657, 32406909]; PNP [PMID 12928150, 19248796, 32406909]; SLCO1B1 [PMID 16479312, 32406909].
WASHC4 is affected by (-)-epigallocatechin 3-gallate [PMID 22079256]; 2,3,7,8-tetrachlorodibenzodioxine [PMID 20106945, 21632981, 22298810, 32109520]; 2-palmitoylglycerol [PMID 37199045]; 4,4'-sulfonyldiphenol [PMID 31601247]; FR900359 [PMID 37730182]; Lactic Acid [PMID 30851411]; Resveratrol [PMID 23557933]; all-trans-retinoic acid [PMID 33167477]; aristolochic acid A [PMID 33212167]; arsenite(3-) [PMID 32406909]; benzo[a]pyrene [PMID 27901495]; cadmium atom [PMID 35301059]; caffeine [PMID 35688186]; cisplatin [PMID 27392435]; clothianidin [PMID 31626844]; coumestrol [PMID 19167446]; dicrotophos [PMID 28302478]; ivermectin [PMID 32959892]; methylparaben [PMID 31745603]; nickel atom [PMID 23195993]; paracetamol [PMID 21420995]; perfluorooctane-1-sulfonic acid [PMID 27153767]; potassium chromate [PMID 22079256]; rotenone [PMID 33512557]; sodium arsenite [PMID 30528433].
WASHC4 is affected by sunitinib [PMID 31533062]; testosterone enanthate [PMID 17440010].
WASHC4 is in a complex with G3BP1.